Type: synthetic organic

Targets:
1. mGlu1 receptor [GRM1] (allosteric modulator, negative; pIC50 8.0; human; PMID 12695537)
2. mGlu1 receptor [Grm1] (allosteric modulator, negative; pKi 8.9; rat; PMID 12695537)

Ligand: R214127